Pathway: hydrogen sulfide biosynthesis
Organism: Francisella tularensis subsp. novicida (strain ATCC 15482 / CCUG 33449 / U112)

Class: Sulfur metabolism

Sub-pathway: sulfite from sulfate
Step 1 of 3: Sulfate adenylyltransferase subunit 1, gene cysN (FTN_0927), UniProt A0Q6F0, EC 2.7.7.4
  sulfate + ATP + H(+) = adenosine 5'-phosphosulfate + diphosphate [RHEA:18133]
  Evidence for the pathway: by sequence model
